Reaction class: C1x-C2x:*-*:C1x+C1x-C1x+C2x; C1x-C2x:*-*:C1x+C2y-C2x+C2y
KEGG reaction class RC00248 (atom-type changes at the reaction centre, the different atoms and the matched atoms)

[Substrate-product pairs]
Retinal / all-trans-Dehydroretinal
Retinol / all-trans-3,4-Didehydroretinol
Cyclohexa-1,5-diene-1-carbonyl-CoA / Cyclohex-1-ene-1-carbonyl-CoA

[Reactions]
Retinal <=> all-trans-Dehydroretinal (R02129)
Cyclohex-1-ene-1-carbonyl-CoA + Electron-transferring flavoprotein <=> Cyclohexa-1,5-diene-1-carbonyl-CoA + Reduced electron-transferring flavoprotein (R09252)
Retinol + 2 Reduced adrenal ferredoxin + 2 H+ + Oxygen <=> all-trans-3,4-Didehydroretinol + 2 Oxidized adrenal ferredoxin + 2 H2O (R11952)

[Pathways]
Benzoate degradation (rn00362)
Retinol metabolism (rn00830)
Microbial metabolism in diverse environments (rn01120)
Degradation of aromatic compounds (rn01220)

[Orthologs]
all-trans-retinol 3,4-desaturase [EC:1.14.19.53] (K17951)
cyclohex-1-ene-1-carbonyl-CoA dehydrogenase [EC:1.3.8.10] (K19066)
